MNXR134843: b-ketoacyl synthetase (Iso-C16:0)

Reaction: 2-methylpropanoyl-CoA + 6 malonyl-CoA + 12 NADPH = 6 CO2 + fa6 + 12 NADP(+) + 7 CoA + 5 H2O
Not balanced or not checked.
Compounds:
- 2-methylpropanoyl-CoA (MNXM1104531; chebi:57338), C25H38N7O17P3S, charge -4, SMILES CC(C)C(=O)SCCNC(=O)CCNC(=O)[C@H](O)C(C)(C)COP(=O)([O-])OP(=O)([O-])OC[C@H]1O[C@@H](N2C=NC3=C2N=CN=C3N)[C@H](O)[C@@H]1OP(=O)([O-])[O-]
- malonyl-CoA (MNXM1106093; chebi:57384), C24H33N7O19P3S, charge -5, SMILES CC(C)(COP(=O)([O-])OP(=O)([O-])OC[C@H]1O[C@@H](N2C=NC3=C2N=CN=C3N)[C@H](O)[C@@H]1OP(=O)([O-])[O-])[C@@H](O)C(=O)NCCC(=O)NCCSC(=O)CC(=O)[O-]
- NADPH (MNXM738702; chebi:57783), C21H26N7O17P3, charge -4, SMILES NC(=O)C1=CN([C@@H]2O[C@H](COP(=O)([O-])OP(=O)([O-])OC[C@H]3O[C@@H](N4C=NC5=C4N=CN=C5N)[C@H](OP(=O)([O-])[O-])[C@@H]3O)[C@@H](O)[C@H]2O)C=CC1
- CO2 (MNXM13; chebi:16526), CO2, charge 0, SMILES O=C=O
- fa6 (MNXM3273; seedM:cpd11440)
- NADP(+) (MNXM5; chebi:58349), C21H25N7O17P3, charge -3, SMILES NC(=O)C1=CC=C[N+]([C@@H]2O[C@H](COP(=O)([O-])OP(=O)([O-])OC[C@H]3O[C@@H](N4C=NC5=C4N=CN=C5N)[C@H](OP(=O)([O-])[O-])[C@@H]3O)[C@@H](O)[C@H]2O)=C1
- CoA (MNXM727276; chebi:57287), C21H32N7O16P3S, charge -4, SMILES CC(C)(COP(=O)([O-])OP(=O)([O-])OC[C@H]1O[C@@H](N2C=NC3=C2N=CN=C3N)[C@H](O)[C@@H]1OP(=O)([O-])[O-])[C@@H](O)C(=O)NCCC(=O)NCCS
- H2O (WATER; mnx:WATER), H2O, charge 0, SMILES [H]O[H]

The same reaction in each source database:
- ModelSEED rxn05280 (b-ketoacyl synthetase (Iso-C16:0); KAS6): 12 NADPH + 17 H+ + 6 Malonyl-CoA + Isobutyryl-CoA = 5 H2O + 12 NADP + 7 CoA + 6 CO2 + fa6
